Automatic matches of the figure's words to Homo sapiens gene names (unchecked): F2, CIT, MAL, AR, TH

Caption: PKM2: Junction of Metabolic Networks and Signal Cascades. POST-Warburg effect, in glucose metabolism, tumor cells divide glucose metabolism into three separate parts of glycolysis, tricarboxylic acid cycle and oxidative phosphorylation (OXPHOS). The effect of PKM2 is currently considered to be the interception of glucose metabolism and the metabolic pathway is transferred to the pentose phosphate pathway (PPP), the uronic acid pathway (UAP), the polyol pathway (PYP), etc. for the synthesis of the subsequent five-carbon ribose and non-essential amino acids. The TCA circle is backed up by fatty acid metabolism and amino acid metabolism, and its main purpose is to provide raw materials for the synthesis of non-essential amino acids, and the secondary purpose is to supply REDOX equivalents []. Although the classic glutathione replenishment pathway is well known. But there are more similar pathways in tumor cells which marked with blue text in the picture. PKM2 can be replenished by many amino acids such as alanine (Ala), cysteine (Cys), glycine (Gly), threonine (Thr), tryptophan (Try), etc. Although Ac-CoA mainly relies on fatty acid metabolism for supply, it can also be replenished by some amino acids such as leucine, isoleucine, tryptophan etc. The tricarboxylic acid cycle (TCA) serves as the focal point for the metabolism of the three major metabolic processes, the amino acid is also the most abundant in its form of replenishment. For example, a variety of amino acids such as aspartic acid, arginine, glutamic acid, glutamine, histidine, isoleucine, methionine, phenylalanine, proline, tyrosine, threonine, valine etc. can complement the eight intermediate metabolites in the tricarboxylic acid cycle (TCA). In the three major metabolic processes, the REDOX equivalents produced will converge in the mitochondria and eventually promote the oxidative phosphorylation (OXPHOS) of the electron transport chain, while protecting the mitochondrial function of the tumor cells, also providing the cells with a large amount of adenosine triphosphate (ATP) required for survival as well []. REDOX equivalents marked with purple text in the picture
Paper: PKM2, function and expression and regulation. Ze Zhang, et al. Cell Biosci. 2019;9:52. PMC6595688, Fig. 1
Pathway figure: PKM2: Junction of Metabolic Networks and Signal Cascades
